# 1,3,4,6-tetrachloro-1,4-cyclohexadiene chlorohydrolase
KEGG reaction R05369

Equation:
1,3,4,6-Tetrachloro-1,4-cyclohexadiene + H2O <=> 2,4,5-Trichloro-2,5-cyclohexadiene-1-ol + Hydrochloric acid

Compounds:
* H2O (C00001, H2O)
* Hydrochloric acid (C01327, HCl)
* 1,3,4,6-Tetrachloro-1,4-cyclohexadiene (C06597, C6H4Cl4)
* 2,4,5-Trichloro-2,5-cyclohexadiene-1-ol (C06598, C6H5Cl3O)

Substrate-product pairs:
* 1,3,4,6-Tetrachloro-1,4-cyclohexadiene / 2,4,5-Trichloro-2,5-cyclohexadiene-1-ol (RC01341)

Pathways:
* Chlorocyclohexane and chlorobenzene degradation (map00361)
* Metabolic pathways (map01100)
* Microbial metabolism in diverse environments (map01120)

Enzymes:
* haloalkane dehalogenase (EC 3.8.1.5)

Orthologs:
* haloalkane dehalogenase (dhaA, K01563)

Cross-references:
* RHEA: 56623
